Possible Homo sapiens genes, matched automatically to the figure's text: VEGFA, VEGFB, VEGFC, VEGFD, PGF, SPACA9, SPG21, RASA1, RGS6, IL4

Caption: In the proximal nerve, retrograde signals and calcium influx signal neurons to injury activating a RAG program (see &). Within the nerve gap, the pro-inflammatory phase of injury involves leukocyte accumulation including platelets (P), neutrophils, macrophages (M), and inflammatory cytokines forming a clot to promote inflammation and a provisional ECM. This inflammation resolves as T-cells arrive in the nerve gap and promote pro-regenerative processes including IL-4 regulation and leukocyte modulation and recruitment. The pro-regenerative phase involves changes to macrophages from Type 2 (i.e. IL-4) cytokines leading to promotion of neovascularization, angiogenesis, ECM remodeling, and then recruitment of aligned Schwann cell (SC) channels within the gap. In the distal nerve, axons undergo Wallerian degeneration, where SCs dedifferentiate into a pro-inflammatory, phagocytic phenotype recruiting other phagocytic leukocytes. Following this inflammatory phase, these dedifferentiated SCs then align themselves into channels (Bands of Bungner) to facilitate axon growth from the proximal nerve.
Paper: The role of the IL-4 signaling pathway in traumatic nerve injuries. John M. Daines, et al. Neurorehabil Neural Repair. ;35(5):431-443. PMC8122057, F3
Pathway figure: Focused schematic of the inflammatory and pro-regenerative phases of nerve post-axotomy
